Brimonidine Tartrate
Sus scrofa, Comparative Toxicogenomics Database, MeSH D000068438

Brimonidine Tartrate results in increased phosphorylation of protein:
- CREB1 (PMID 17680988)

Interactions in context:
- N-(2-(4-bromocinnamylamino)ethyl)-5-isoquinolinesulfonamide inhibits the reaction [Brimonidine Tartrate results in increased phosphorylation of CREB1 protein] (PMID 17680988)

Effects on cell and tissue processes:
- Brimonidine Tartrate results in increased positive regulation of CREB transcription factor activity, in Kidney, Cell Line, Tumor (PMID 17680988)
- N-(2-(4-bromocinnamylamino)ethyl)-5-isoquinolinesulfonamide inhibits the reaction [Brimonidine Tartrate results in increased positive regulation of CREB transcription factor activity], in Kidney, Cell Line, Tumor (PMID 17680988)
